Organism: Saccharomyces cerevisiae S288C
EC: 1.14.15.45, 1.14.15.46, 3.5.-.-
Location: Mitochondrion inner membrane; Peripheral membrane protein; Matrix side
General function: Coenzyme transport and metabolism

Gene Ontology:
Function: FAD or FADH2 binding; oxidoreductase activity, acting on paired donors, with incorporation or reduction of molecular oxygen, NADH or NADPH as one donor, and incorporation of one atom of oxygen; binding; catalytic activity; oxidoreductase activity; monooxygenase activity; nucleoside binding; purine nucleoside binding; adenyl nucleotide binding
Process: metabolic process; oxidation reduction; cellular metabolic process; cofactor metabolic process; coenzyme metabolic process; oxidoreduction coenzyme metabolic process; ubiquinone metabolic process; ubiquinone biosynthetic process

References:
PMID 12721307, PMID 9133741, PMID 9169869, PMID 14562106

Protein: Ubiquinone biosynthesis monooxygenase COQ6 (COQ6, YGR255C, UniProt P53318)